Reaction: a glycol = an epoxide + H2O
Mass and charge balanced.
Compounds:
- a glycol (MNXM729600; metacycM:glycols), C2H2O2*4, charge 0, SMILES [*]C([*])(O)C([*])([*])O
- an epoxide (MNXM730033; metacycM:epoxides), C2O*4, charge 0, SMILES [*]C1([*])OC1([*])[*]
- H2O (WATER; mnx:WATER), H2O, charge 0, SMILES [H]O[H]

The same reaction in each source database:
- MetaCyc: an epoxide + H2O => a glycol

Names: soluble epoxide hydrolase
EC numbers: 3.3.2.10 (soluble epoxide hydrolase)
Source identifiers: MetaCyc 3.3.2.10-RXN
MetaNetX MNXR115423
